Hypothetical scheme of the signaling mechanisms leading to acantholysis through predominantly oncotic and apoptotic pathways in PV-1 and PV-2 patients, respectively
Novel Mechanisms of Target Cell Death and Survival and of Therapeutic Action of IVIg in Pemphigus. Juan Arredondo, et al. Am J Pathol. 2005 Dec;167(6):1531-1544. PMC1613205, F6

Hypothetical scheme of the signaling mechanisms leading to acantholysis through predominantly oncotic and apoptotic pathways in PV-1 and PV-2 patients, respectively. The signaling cascades originating from the plasma membrane antigens targeted by PVIgG-1 and PVIgG-2 include distinct stimulatory (↓) and inhibitory (⊥) steps and involve cross-talk between the effectors of oncotic and apoptotic pathway, thus leading to acantholysis through an overlapping, synergistic mechanism.

Candidate Homo sapiens genes, from OCR of the figure and alias matching: CASP5, CASP14, CASP2, CASP12, CFLAR, CASP4, CASP3, FASLG, CASP9, CASP7, CASP1, CASP10, CASP6, CASP8
